5 reactions in ModelSEED biochemistry, ordered through shared intermediates.

1. rxn00006 | hydrogen-peroxide:hydrogen-peroxide oxidoreductase | 2 H2O2 => 2 H2O + O2 | EC 1.11.1.21, 1.11.1.6; dG'0 -45.4 +/- 0.0 kcal/mol (Group contribution)
2. rxn00205 | glutathione:hydrogen-peroxide oxidoreductase | H2O2 + 2 GSH => 2 H2O + Oxidized glutathione | EC 1.11.1.9
3. rxn00206 | superoxide:superoxide oxidoreductase | 2 H+ + 2 O2- => O2 + H2O2 | EC 1.15.1.1
4. rxn22983 | Fenton reaction | H2O2 + H+ + Fe+2 <=> H2O + Fe+3 + Hydrogen oxide
5. rxn48170 | unnamed reaction | 2 H2O => H2O2 + 2 GSH | EC 1.11.1.9

Name of this MetaCyc pathway: reactive oxygen species degradation
Classes: Reactive Oxygen Specie Degradation; Detoxification
Contains: superoxide radicals degradation